Organism: Pseudoalteromonas atlantica (strain T6c / ATCC BAA-1087)

Sub-pathway: riboflavin from 2-hydroxy-3-oxobutyl phosphate and 5-amino-6-(D-ribitylamino)uracil
Step 1 of 2: 6,7-dimethyl-8-ribityllumazine synthase, gene ribH (Patl_1314), UniProt Q15W98, EC 2.5.1.78
  (2S)-2-hydroxy-3-oxobutyl phosphate + 5-amino-6-(D-ribitylamino)uracil = 6,7-dimethyl-8-(1-D-ribityl)lumazine + phosphate + 2 H2O + H(+) [RHEA:26152]
  Function: Catalyzes the formation of 6,7-dimethyl-8-ribityllumazine by condensation of 5-amino-6-(D-ribitylamino)uracil with 3,4-dihydroxy-2-butanone 4-phosphate. This is the penultimate step in the biosynthesis of riboflavin.
  Evidence for the pathway: by sequence model

Pathway: riboflavin biosynthesis (cofactor biosynthesis) in Pseudoalteromonas atlantica (strain T6c / ATCC BAA-1087).
